MNXR191988: propanoyl-CoA:oxaloacetate C-propanoyltransferase (thioester-hydrolysing, 1-carboxyethyl-forming)

Reaction: (2R,3S)-2-methylcitrate(3-) (MNXM1108543) + H(+) (MNXM1) + CoA (MNXM727276) = propanoyl-CoA (MNXM1364266) + oxaloacetate (MNXM46) + H2O (WATER)
Mass and charge balanced.
Compounds:
- (2R,3S)-2-methylcitrate(3-) (MNXM1108543; chebi:10860), C7H7O7, charge -3, SMILES C[C@H](C(=O)[O-])[C@](O)(CC(=O)[O-])C(=O)[O-]
- H(+) (MNXM1; mnx:PROTON), H, charge 1, SMILES [H+]
- CoA (MNXM727276; chebi:57287), C21H32N7O16P3S, charge -4, SMILES CC(C)(COP(=O)([O-])OP(=O)([O-])OC[C@H]1O[C@@H](N2C=NC3=C2N=CN=C3N)[C@H](O)[C@@H]1OP(=O)([O-])[O-])[C@@H](O)C(=O)NCCC(=O)NCCS
- propanoyl-CoA (MNXM1364266; chebi:57392), C24H36N7O17P3S, charge -4, SMILES CCC(=O)SCCNC(=O)CCNC(=O)[C@H](O)C(C)(C)COP(=O)([O-])OP(=O)([O-])OC[C@H]1O[C@@H](N2C=NC3=C2N=CN=C3N)[C@H](O)[C@@H]1OP(=O)([O-])[O-]
- oxaloacetate (MNXM46; chebi:16452), C4H2O5, charge -2, SMILES O=C([O-])CC(=O)C(=O)[O-]
- H2O (WATER; mnx:WATER), H2O, charge 0, SMILES [H]O[H]
EC numbers: 2.3.3.1 (citrate (Si)-synthase); 2.3.3.5 (2-methylcitrate synthase); 4.1.3.31 (Transferred entry: 2.3.3.5)

The same reaction in each source database:
- SABIO-RK 1249: Coenzyme A + 2-Methylcitrate = H2O + Oxaloacetate + Propanoyl-CoA
- ModelSEED rxn00679 (propanoyl-CoA:oxaloacetate C-propanoyltransferase (thioester-hydrolysing, 1-carboxyethyl-forming); 2-Methylcitrate oxaloacetate-lyase; 2-methylcitrate oxaloacetate-lyase; 2-methylcitrate synthase; R00931; propanoyl-CoA:oxaloacetate C-propanoyltransferase): CoA + H+ + 2-Methylcitrate = H2O + Oxaloacetate + Propionyl-CoA
- ModelSEED rxn30407 (2-methylcitrate synthase; 2-Methylcitrate oxaloacetate-lyase; 2-methylcitrate oxaloacetate-lyase; MCITSm; propanoyl-CoA:oxaloacetate C-propanoyltransferase; propanoyl-CoA:oxaloacetate C-propanoyltransferase (thioester-hydrolysing, 1-carboxyethyl-forming)): H2O + Oxaloacetate + Propionyl-CoA = CoA + H+ + 2-Methylcitrate
- ModelSEED rxn32736 (propanoyl-CoA:oxaloacetate C-propanoyltransferase; 2-Methylcitrate oxaloacetate-lyase; 2-methylcitrate oxaloacetate-lyase; 2-methylcitrate synthase; propanoyl-CoA:oxaloacetate C-propanoyltransferase (thioester-hydrolysing, 1-carboxyethyl-forming); rxn612_v): H2O + Oxaloacetate + Propionyl-CoA = CoA + H+ + 2-Methylcitrate
- ModelSEED rxn32738 (propanoyl-CoA:oxaloacetate C-propanoyltransferase; 2-Methylcitrate oxaloacetate-lyase; 2-methylcitrate oxaloacetate-lyase; 2-methylcitrate synthase; propanoyl-CoA:oxaloacetate C-propanoyltransferase (thioester-hydrolysing, 1-carboxyethyl-forming); rxn612_r): H2O + Oxaloacetate + Propionyl-CoA = CoA + H+ + 2-Methylcitrate
- ModelSEED rxn32739 (propanoyl-CoA:oxaloacetate C-propanoyltransferase; 2-Methylcitrate oxaloacetate-lyase; 2-methylcitrate oxaloacetate-lyase; 2-methylcitrate synthase; propanoyl-CoA:oxaloacetate C-propanoyltransferase (thioester-hydrolysing, 1-carboxyethyl-forming); rxn612_p): H2O + Oxaloacetate + Propionyl-CoA = CoA + H+ + 2-Methylcitrate
